A logical model

- Cdt1: level 1 if pRB = 0 and Myc = 0 and E2F1 = 1 and CyclinE = 0 and ORC = 1 and Cdc6 = 1 and geminin = 0 or pRB = 0 and Myc = 0 and E2F1 = 1 and CyclinE = 1 and ORC = 1 and Cdc6 = 1 and geminin = 0 and Cdc25A = 0 or pRB = 0 and Myc = 0 and E2F1 = 1 and CyclinE = 1 and ORC = 1 and Cdc6 = 1 and geminin = 0 and Cdc25A = 1 and CyclinA = 0 or pRB = 0 and Myc = 1 and E2F1 = 0 and CyclinE = 0 and ORC = 1 and Cdc6 = 1 and Pre_RC = 1 and geminin = 0 or pRB = 0 and Myc = 1 and E2F1 = 0 and CyclinE = 1 and ORC = 1 and Cdc6 = 1 and Pre_RC = 1 and geminin = 0 and Cdc25A = 0 or pRB = 0 and Myc = 1 and E2F1 = 0 and CyclinE = 1 and ORC = 1 and Cdc6 = 1 and Pre_RC = 1 and geminin = 0 and Cdc25A = 1 and CyclinA = 0 or pRB = 0 and Myc = 1 and E2F1 = 1 and CyclinE = 0 and ORC = 1 and Cdc6 = 1 and geminin = 0 or pRB = 0 and Myc = 1 and E2F1 = 1 and CyclinE = 1 and ORC = 1 and Cdc6 = 1 and geminin = 0 and Cdc25A = 0 or pRB = 0 and Myc = 1 and E2F1 = 1 and CyclinE = 1 and ORC = 1 and Cdc6 = 1 and geminin = 0 and Cdc25A = 1 and CyclinA = 0 or pRB = 1 and Myc = 0 and E2F1 = 1 and CyclinE = 0 and ORC = 1 and Cdc6 = 1 and Pre_RC = 1 and geminin = 0 or pRB = 1 and Myc = 0 and E2F1 = 1 and CyclinE = 1 and ORC = 1 and Cdc6 = 1 and Pre_RC = 1 and geminin = 0 and Cdc25A = 0 or pRB = 1 and Myc = 0 and E2F1 = 1 and CyclinE = 1 and ORC = 1 and Cdc6 = 1 and Pre_RC = 1 and geminin = 0 and Cdc25A = 1 and CyclinA = 0 or pRB = 1 and Myc = 1 and E2F1 = 0 and CyclinE = 0 and ORC = 1 and Cdc6 = 1 and Pre_RC = 1 and geminin = 0 or pRB = 1 and Myc = 1 and E2F1 = 0 and CyclinE = 1 and ORC = 1 and Cdc6 = 1 and Pre_RC = 1 and geminin = 0 and Cdc25A = 0 or pRB = 1 and Myc = 1 and E2F1 = 0 and CyclinE = 1 and ORC = 1 and Cdc6 = 1 and Pre_RC = 1 and geminin = 0 and Cdc25A = 1 and CyclinA = 0 or pRB = 1 and Myc = 1 and E2F1 = 1 and CyclinE = 0 and ORC = 1 and Cdc6 = 1 and geminin = 0 or pRB = 1 and Myc = 1 and E2F1 = 1 and CyclinE = 1 and ORC = 1 and Cdc6 = 1 and geminin = 0 and Cdc25A = 0 or pRB = 1 and Myc = 1 and E2F1 = 1 and CyclinE = 1 and ORC = 1 and Cdc6 = 1 and geminin = 0 and Cdc25A = 1 and CyclinA = 0; otherwise 0
   inputs: pRB (inhibits), Myc (activates), E2F1 (activates), CyclinE (inhibits), ORC (activates), Cdc6 (activates), Pre_RC (activates), geminin (inhibits), Cdc25A (inhibits), CyclinA (inhibits)
- Pre_RC: level 1 if ORC = 1 and Cdc6 = 1 and Cdt1 = 1 and Replication = 0 or ORC = 1 and Cdc6 = 1 and Cdt1 = 1 and Replication = 1 and f4N_DNA = 0; otherwise 0
   inputs: ORC (activates), Cdc6 (activates), Cdt1 (activates), Replication (inhibits), f4N_DNA (inhibits)
- geminin: level 1 if E2F1 = 1 and pAPC = 0 and Cdh1 = 0 or E2F1 = 1 and pAPC = 1 and Cdc20 = 0 and Cdh1 = 0; otherwise 0
   inputs: E2F1 (activates), pAPC (inhibits), Cdc20 (inhibits), Cdh1 (inhibits)
- CyclinA_mRNA: level 1 if pRB = 0 and E2F1 = 0 and FoxM1 = 1 and CAD = 0 or pRB = 0 and E2F1 = 1 and CAD = 0 or pRB = 1 and FoxM1 = 1 and CAD = 0; otherwise 0
   inputs: pRB (inhibits), E2F1 (activates), FoxM1 (activates), CAD (inhibits)
- Emi1: level 1 if p21 = 0 and Plk1 = 0 or p21 = 0 and Plk1 = 1 and CyclinB = 0 or p21 = 0 and Plk1 = 1 and CyclinB = 1 and Cdk1 = 0 or p21 = 0 and Plk1 = 1 and CyclinB = 1 and Cdk1 = 1 and U_Kinetochores = 0 and A_Kinetochores = 0 or p21 = 1 and pRB = 0 and Plk1 = 0 or p21 = 1 and pRB = 0 and Plk1 = 1 and CyclinB = 0 or p21 = 1 and pRB = 0 and Plk1 = 1 and CyclinB = 1 and Cdk1 = 0 or p21 = 1 and pRB = 0 and Plk1 = 1 and CyclinB = 1 and Cdk1 = 1 and U_Kinetochores = 0 and A_Kinetochores = 0 or p21 = 1 and pRB = 1 and E2F1 = 1 and Plk1 = 0 or p21 = 1 and pRB = 1 and E2F1 = 1 and Plk1 = 1 and CyclinB = 0 or p21 = 1 and pRB = 1 and E2F1 = 1 and Plk1 = 1 and CyclinB = 1 and Cdk1 = 0 or p21 = 1 and pRB = 1 and E2F1 = 1 and Plk1 = 1 and CyclinB = 1 and Cdk1 = 1 and U_Kinetochores = 0 and A_Kinetochores = 0; otherwise 0
   inputs: p21 (inhibits), pRB (inhibits), E2F1 (activates), Plk1 (inhibits), CyclinB (inhibits), Cdk1 (inhibits), U_Kinetochores (inhibits), A_Kinetochores (inhibits)
- FoxM1: level 1 if YAP = 0 and Myc = 0 and Cdc25A = 0 and Plk1 = 1 and CyclinB = 1 and Cdk1 = 1 or YAP = 0 and Myc = 0 and Cdc25A = 1 and Cdc25B = 0 and Plk1 = 1 and CyclinB = 1 and Cdk1 = 1 or YAP = 0 and Myc = 0 and Cdc25A = 1 and Cdc25B = 1 and Plk1 = 0 and CyclinA = 1 or YAP = 0 and Myc = 0 and Cdc25A = 1 and Cdc25B = 1 and Plk1 = 1 and CyclinA = 0 and CyclinB = 1 and Cdk1 = 1 or YAP = 0 and Myc = 0 and Cdc25A = 1 and Cdc25B = 1 and Plk1 = 1 and CyclinA = 1 or YAP = 0 and Myc = 1 and CyclinE = 0 and Cdc25A = 0 and Plk1 = 1 and CyclinB = 1 and Cdk1 = 1 or YAP = 0 and Myc = 1 and CyclinE = 0 and Cdc25A = 1 and Cdc25B = 0 and Plk1 = 1 and CyclinB = 1 and Cdk1 = 1 or YAP = 0 and Myc = 1 and CyclinE = 0 and Cdc25A = 1 and Cdc25B = 1 and Plk1 = 0 and CyclinA = 1 or YAP = 0 and Myc = 1 and CyclinE = 0 and Cdc25A = 1 and Cdc25B = 1 and Plk1 = 1 and CyclinA = 0 and CyclinB = 1 and Cdk1 = 1 or YAP = 0 and Myc = 1 and CyclinE = 0 and Cdc25A = 1 and Cdc25B = 1 and Plk1 = 1 and CyclinA = 1 or YAP = 0 and Myc = 1 and CyclinE = 1 or YAP = 1 and CyclinE = 0 and Cdc25A = 0 and Plk1 = 1 and CyclinB = 1 and Cdk1 = 1 or YAP = 1 and CyclinE = 0 and Cdc25A = 1 and Cdc25B = 0 and Plk1 = 1 and CyclinB = 1 and Cdk1 = 1 or YAP = 1 and CyclinE = 0 and Cdc25A = 1 and Cdc25B = 1 and Plk1 = 0 and CyclinA = 1 or YAP = 1 and CyclinE = 0 and Cdc25A = 1 and Cdc25B = 1 and Plk1 = 1 and CyclinA = 0 and CyclinB = 1 and Cdk1 = 1 or YAP = 1 and CyclinE = 0 and Cdc25A = 1 and Cdc25B = 1 and Plk1 = 1 and CyclinA = 1 or YAP = 1 and CyclinE = 1; otherwise 0
   inputs: YAP (activates), Myc (activates), CyclinE (activates), Cdc25A (activates), Cdc25B (activates), Plk1 (activates), CyclinA (activates), CyclinB (activates), Cdk1 (activates)
- Cdc25A: level 1 if GSK3 = 0 and pRB = 0 and E2F1 = 0 and CyclinE = 0 and FoxM1 = 1 and CyclinA = 0 and CyclinB = 0 and Cdh1 = 0 and CHK1 = 0 or GSK3 = 0 and pRB = 0 and E2F1 = 0 and CyclinE = 0 and FoxM1 = 1 and CyclinA = 0 and CyclinB = 1 and Cdk1 = 0 and Cdh1 = 0 and CHK1 = 0 or GSK3 = 0 and pRB = 0 and E2F1 = 0 and CyclinE = 0 and FoxM1 = 1 and CyclinA = 0 and CyclinB = 1 and Cdk1 = 1 and Cdh1 = 0 or GSK3 = 0 and pRB = 0 and E2F1 = 0 and CyclinE = 0 and FoxM1 = 1 and CyclinA = 1 and Cdh1 = 0 or GSK3 = 0 and pRB = 0 and E2F1 = 0 and CyclinE = 1 and FoxM1 = 1 and Cdh1 = 0 or GSK3 = 0 and pRB = 0 and E2F1 = 1 and CyclinE = 0 and FoxM1 = 0 and CyclinA = 0 and CyclinB = 0 and Cdh1 = 0 and CHK1 = 0 or GSK3 = 0 and pRB = 0 and E2F1 = 1 and CyclinE = 0 and FoxM1 = 0 and CyclinA = 0 and CyclinB = 1 and Cdk1 = 0 and Cdh1 = 0 and CHK1 = 0 or GSK3 = 0 and pRB = 0 and E2F1 = 1 and CyclinE = 0 and FoxM1 = 0 and CyclinA = 0 and CyclinB = 1 and Cdk1 = 1 and Cdh1 = 0 or GSK3 = 0 and pRB = 0 and E2F1 = 1 and CyclinE = 0 and FoxM1 = 0 and CyclinA = 1 and Cdh1 = 0 or GSK3 = 0 and pRB = 0 and E2F1 = 1 and CyclinE = 0 and FoxM1 = 1 and CyclinA = 0 and CyclinB = 0 and CHK1 = 0 or GSK3 = 0 and pRB = 0 and E2F1 = 1 and CyclinE = 0 and FoxM1 = 1 and CyclinA = 0 and CyclinB = 1 and Cdk1 = 0 and CHK1 = 0 or GSK3 = 0 and pRB = 0 and E2F1 = 1 and CyclinE = 0 and FoxM1 = 1 and CyclinA = 0 and CyclinB = 1 and Cdk1 = 1 or GSK3 = 0 and pRB = 0 and E2F1 = 1 and CyclinE = 0 and FoxM1 = 1 and CyclinA = 1 or GSK3 = 0 and pRB = 0 and E2F1 = 1 and CyclinE = 1 and FoxM1 = 0 and Cdh1 = 0 or GSK3 = 0 and pRB = 0 and E2F1 = 1 and CyclinE = 1 and FoxM1 = 1 or GSK3 = 0 and pRB = 1 and CyclinE = 0 and FoxM1 = 1 and CyclinA = 0 and CyclinB = 0 and Cdh1 = 0 and CHK1 = 0 or GSK3 = 0 and pRB = 1 and CyclinE = 0 and FoxM1 = 1 and CyclinA = 0 and CyclinB = 1 and Cdk1 = 0 and Cdh1 = 0 and CHK1 = 0 or GSK3 = 0 and pRB = 1 and CyclinE = 0 and FoxM1 = 1 and CyclinA = 0 and CyclinB = 1 and Cdk1 = 1 and Cdh1 = 0 or GSK3 = 0 and pRB = 1 and CyclinE = 0 and FoxM1 = 1 and CyclinA = 1 and Cdh1 = 0 or GSK3 = 0 and pRB = 1 and CyclinE = 1 and FoxM1 = 1 and Cdh1 = 0 or GSK3 = 1 and pRB = 0 and E2F1 = 0 and CyclinE = 0 and FoxM1 = 1 and CyclinA = 0 and CyclinB = 1 and Cdk1 = 1 and Cdh1 = 0 or GSK3 = 1 and pRB = 0 and E2F1 = 0 and CyclinE = 0 and FoxM1 = 1 and CyclinA = 1 and Cdh1 = 0 or GSK3 = 1 and pRB = 0 and E2F1 = 0 and CyclinE = 1 and FoxM1 = 1 and Cdh1 = 0 or GSK3 = 1 and pRB = 0 and E2F1 = 1 and CyclinE = 0 and FoxM1 = 0 and CyclinA = 0 and CyclinB = 1 and Cdk1 = 1 and Cdh1 = 0 or GSK3 = 1 and pRB = 0 and E2F1 = 1 and CyclinE = 0 and FoxM1 = 0 and CyclinA = 1 and Cdh1 = 0 or GSK3 = 1 and pRB = 0 and E2F1 = 1 and CyclinE = 0 and FoxM1 = 1 and CyclinA = 0 and CyclinB = 1 and Cdk1 = 1 or GSK3 = 1 and pRB = 0 and E2F1 = 1 and CyclinE = 0 and FoxM1 = 1 and CyclinA = 1 or GSK3 = 1 and pRB = 0 and E2F1 = 1 and CyclinE = 1 and FoxM1 = 0 and Cdh1 = 0 or GSK3 = 1 and pRB = 0 and E2F1 = 1 and CyclinE = 1 and FoxM1 = 1 or GSK3 = 1 and pRB = 1 and CyclinE = 0 and FoxM1 = 1 and CyclinA = 0 and CyclinB = 1 and Cdk1 = 1 and Cdh1 = 0 or GSK3 = 1 and pRB = 1 and CyclinE = 0 and FoxM1 = 1 and CyclinA = 1 and Cdh1 = 0 or GSK3 = 1 and pRB = 1 and CyclinE = 1 and FoxM1 = 1 and Cdh1 = 0; otherwise 0
   inputs: GSK3 (inhibits), pRB (inhibits), E2F1 (activates), CyclinE (activates), FoxM1 (activates), CyclinA (activates), CyclinB (activates), Cdk1 (activates), Cdh1 (inhibits), CHK1 (inhibits)
- Wee1: level 1 if Plk1 = 0 and CyclinB = 0 and Replication = 0 and CHK1 = 1 and Casp3 = 0 or Plk1 = 0 and CyclinB = 0 and Replication = 1 and Casp3 = 0 or Plk1 = 0 and CyclinB = 1 and Cdk1 = 0 and Replication = 0 and CHK1 = 1 and Casp3 = 0 or Plk1 = 0 and CyclinB = 1 and Cdk1 = 0 and Replication = 1 and Casp3 = 0 or Plk1 = 1 and CyclinA = 0 and CyclinB = 0 and Replication = 0 and CHK1 = 1 and Casp3 = 0 or Plk1 = 1 and CyclinA = 0 and CyclinB = 0 and Replication = 1 and Casp3 = 0 or Plk1 = 1 and CyclinA = 0 and CyclinB = 1 and Cdk1 = 0 and Replication = 0 and CHK1 = 1 and Casp3 = 0 or Plk1 = 1 and CyclinA = 0 and CyclinB = 1 and Cdk1 = 0 and Replication = 1 and Casp3 = 0 or Plk1 = 1 and CyclinA = 1 and CyclinB = 0 and Cdk1 = 0 and Replication = 0 and CHK1 = 1 and Casp3 = 0 or Plk1 = 1 and CyclinA = 1 and CyclinB = 0 and Cdk1 = 0 and Replication = 1 and Casp3 = 0 or Plk1 = 1 and CyclinA = 1 and CyclinB = 0 and Cdk1 = 1 and CHK1 = 1 and Casp3 = 0 or Plk1 = 1 and CyclinA = 1 and CyclinB = 1 and Cdk1 = 0 and Replication = 0 and CHK1 = 1 and Casp3 = 0 or Plk1 = 1 and CyclinA = 1 and CyclinB = 1 and Cdk1 = 0 and Replication = 1 and Casp3 = 0; otherwise 0
   inputs: Plk1 (inhibits), CyclinA (inhibits), CyclinB (inhibits), Cdk1 (inhibits), Replication (activates), CHK1 (activates), Casp3 (inhibits)
- Cdc25B: level 1 if FoxM1 = 1 and f4N_DNA = 1; otherwise 0
   inputs: FoxM1 (activates), f4N_DNA (activates)
- Plk1: level 1 if FoxM1 = 0 and Cdc25A = 0 and CyclinB = 1 and Cdk1 = 1 and Cdh1 = 0 and Plk1_H = 1 or FoxM1 = 0 and Cdc25A = 1 and Wee1 = 0 and CyclinA = 0 and CyclinB = 1 and Cdk1 = 1 and Cdh1 = 0 and Plk1_H = 1 or FoxM1 = 0 and Cdc25A = 1 and Wee1 = 0 and CyclinA = 1 and Cdh1 = 0 and Plk1_H = 1 or FoxM1 = 0 and Cdc25A = 1 and Wee1 = 1 and CyclinB = 1 and Cdk1 = 1 and Cdh1 = 0 and Plk1_H = 1 or FoxM1 = 1 and Cdc25A = 0 and CyclinB = 1 and Cdk1 = 1 and Cdh1 = 0 or FoxM1 = 1 and Cdc25A = 1 and Wee1 = 0 and CyclinA = 0 and CyclinB = 1 and Cdk1 = 1 and Cdh1 = 0 or FoxM1 = 1 and Cdc25A = 1 and Wee1 = 0 and CyclinA = 1 and Cdh1 = 0 or FoxM1 = 1 and Cdc25A = 1 and Wee1 = 1 and CyclinB = 1 and Cdk1 = 1 and Cdh1 = 0; otherwise 0
   inputs: FoxM1 (activates), Cdc25A (activates), Wee1 (inhibits), CyclinA (activates), CyclinB (activates), Cdk1 (activates), Cdh1 (inhibits), Plk1_H (activates)
- CyclinA: level 1 if CyclinA_mRNA = 1 and Emi1 = 0 and Cdc25A = 0 and CyclinA = 1 and UbcH10 = 0 and pAPC = 0 and Cdh1 = 0 or CyclinA_mRNA = 1 and Emi1 = 0 and Cdc25A = 1 and pAPC = 0 and Cdh1 = 0 or CyclinA_mRNA = 1 and Emi1 = 1 and Cdc25A = 0 and CyclinA = 1 and UbcH10 = 0 and pAPC = 0 or CyclinA_mRNA = 1 and Emi1 = 1 and Cdc25A = 0 and CyclinA = 1 and UbcH10 = 1 and pAPC = 0 and Cdh1 = 0 or CyclinA_mRNA = 1 and Emi1 = 1 and Cdc25A = 1 and pAPC = 0; otherwise 0
   inputs: CyclinA_mRNA (activates), Emi1 (activates), Cdc25A (activates), CyclinA (activates), UbcH10 (inhibits), pAPC (inhibits), Cdh1 (inhibits)
- Cdc25C: level 1 if Cdc25B = 0 and Plk1 = 1 and CyclinB = 1 and Cdk1 = 1 and f4N_DNA = 1 or Cdc25B = 1 and Plk1 = 1 and CyclinB = 0 and CHK1 = 0 and f4N_DNA = 1 or Cdc25B = 1 and Plk1 = 1 and CyclinB = 1 and Cdk1 = 0 and CHK1 = 0 and f4N_DNA = 1 or Cdc25B = 1 and Plk1 = 1 and CyclinB = 1 and Cdk1 = 1 and f4N_DNA = 1; otherwise 0
   inputs: Cdc25B (activates), Plk1 (activates), CyclinB (activates), Cdk1 (activates), CHK1 (inhibits), f4N_DNA (activates)
- CyclinB: level 1 if FoxO3 = 0 and FoxM1 = 1 and pAPC = 0 and Cdh1 = 0 or FoxO3 = 0 and FoxM1 = 1 and pAPC = 1 and Cdc20 = 0 and Cdh1 = 0 or FoxO3 = 1 and FoxM1 = 0 and CyclinB = 1 and pAPC = 0 and Cdh1 = 0 or FoxO3 = 1 and FoxM1 = 0 and CyclinB = 1 and pAPC = 1 and Cdc20 = 0 and Cdh1 = 0 or FoxO3 = 1 and FoxM1 = 1 and pAPC = 0 and Cdh1 = 0 or FoxO3 = 1 and FoxM1 = 1 and pAPC = 1 and Cdc20 = 0 and Cdh1 = 0; otherwise 0
   inputs: FoxO3 (activates), FoxM1 (activates), CyclinB (activates), pAPC (inhibits), Cdc20 (inhibits), Cdh1 (inhibits)
- UbcH10: level 1 if CyclinA = 0 and CyclinB = 0 and UbcH10 = 0 and Cdh1 = 0 or CyclinA = 0 and CyclinB = 0 and UbcH10 = 1 and Cdc20 = 0 and Cdh1 = 0 or CyclinA = 0 and CyclinB = 0 and UbcH10 = 1 and Cdc20 = 1 or CyclinA = 0 and CyclinB = 1 and UbcH10 = 0 and Cdh1 = 0 or CyclinA = 0 and CyclinB = 1 and UbcH10 = 1 or CyclinA = 1 and UbcH10 = 0 and Cdh1 = 0 or CyclinA = 1 and UbcH10 = 1; otherwise 0
   inputs: CyclinA (activates), CyclinB (activates), UbcH10 (activates), Cdc20 (activates), Cdh1 (inhibits)
- Cdk1: level 1 if Wee1 = 0 and Cdc25C = 1 and CyclinB = 1 and Cdk1 = 0 and CHK1 = 0 or Wee1 = 0 and Cdc25C = 1 and CyclinB = 1 and Cdk1 = 1 or Wee1 = 1 and Cdc25C = 1 and CyclinB = 1 and CHK1 = 0; otherwise 0
   inputs: Wee1 (inhibits), Cdc25C (activates), CyclinB (activates), Cdk1 (activates), CHK1 (inhibits)
- pAPC: level 1 if Plk1 = 0 and CyclinB = 0 and pAPC = 1 and Cdc20 = 1 or Plk1 = 0 and CyclinB = 1 and Cdk1 = 0 and pAPC = 1 and Cdc20 = 1 or Plk1 = 0 and CyclinB = 1 and Cdk1 = 1 and pAPC = 1 or Plk1 = 1 and CyclinB = 0 and pAPC = 1 and Cdc20 = 1 or Plk1 = 1 and CyclinB = 1 and Cdk1 = 0 and pAPC = 1 and Cdc20 = 1 or Plk1 = 1 and CyclinB = 1 and Cdk1 = 1; otherwise 0
   inputs: Plk1 (activates), CyclinB (activates), Cdk1 (activates), pAPC (activates), Cdc20 (activates)
- Cdc20: level 1 if Emi1 = 0 and CyclinA = 0 and CyclinB = 0 and pAPC = 1 and Cdh1 = 0 or Emi1 = 0 and CyclinA = 0 and CyclinB = 1 and Cdk1 = 0 and pAPC = 1 and Cdh1 = 0 or Emi1 = 0 and CyclinA = 0 and CyclinB = 1 and Cdk1 = 1 and pAPC = 1 and Cdh1 = 0 and Mad2 = 0 or Emi1 = 0 and CyclinA = 1 and pAPC = 1 and Cdh1 = 0 and Mad2 = 0; otherwise 0
   inputs: Emi1 (inhibits), CyclinA (inhibits), CyclinB (inhibits), Cdk1 (inhibits), pAPC (activates), Cdh1 (inhibits), Mad2 (inhibits)
- Cdh1: level 1 if Emi1 = 0 and Cdc25A = 0 and CyclinB = 0 or Emi1 = 0 and Cdc25A = 0 and CyclinB = 1 and Cdk1 = 0 or Emi1 = 0 and Cdc25A = 1 and CyclinA = 0 and CyclinB = 0 or Emi1 = 0 and Cdc25A = 1 and CyclinA = 0 and CyclinB = 1 and Cdk1 = 0 or Emi1 = 1 and CyclinA = 0 and CyclinB = 0 or Emi1 = 1 and CyclinA = 0 and CyclinB = 1 and Cdk1 = 0; otherwise 0
   inputs: Emi1 (inhibits), Cdc25A (inhibits), CyclinA (inhibits), CyclinB (inhibits), Cdk1 (inhibits)
- Replication: level 1 if E2F1 = 0 and Pre_RC = 1 and Cdc25A = 1 and CyclinA = 1 and Replication = 1 and f4N_DNA = 0 and CAD = 0 or E2F1 = 1 and CyclinE = 0 and Pre_RC = 1 and Cdc25A = 1 and CyclinA = 1 and Replication = 1 and CAD = 0 or E2F1 = 1 and CyclinE = 1 and Pre_RC = 1 and Cdc25A = 1 and CAD = 0; otherwise 0
   inputs: E2F1 (activates), CyclinE (activates), Pre_RC (activates), Cdc25A (activates), CyclinA (activates), Replication (activates), f4N_DNA (inhibits), CAD (inhibits)
- ATR: level 1 if Replication = 1; otherwise 0
   inputs: Replication (activates)
- CHK1: level 1 if ATR = 1; otherwise 0
   inputs: ATR (activates)
- f4N_DNA: level 1 if Pre_RC = 0 and Replication = 0 and f4N_DNA = 1 and Cytokinesis = 0 and CAD = 0 or Pre_RC = 0 and Replication = 1 and f4N_DNA = 1 and CAD = 0 or Pre_RC = 1 and CyclinA = 0 and Replication = 0 and f4N_DNA = 1 and Cytokinesis = 0 and CAD = 0 or Pre_RC = 1 and CyclinA = 0 and Replication = 1 and f4N_DNA = 1 and CAD = 0 or Pre_RC = 1 and CyclinA = 1 and Replication = 0 and f4N_DNA = 1 and Cytokinesis = 0 and CAD = 0 or Pre_RC = 1 and CyclinA = 1 and Replication = 1 and CAD = 0; otherwise 0
   inputs: Pre_RC (activates), CyclinA (activates), Replication (activates), f4N_DNA (activates), Cytokinesis (inhibits), CAD (inhibits)
- Mad2: level 1 if U_Kinetochores = 1 and A_Kinetochores = 0; otherwise 0
   inputs: U_Kinetochores (activates), A_Kinetochores (inhibits)
- U_Kinetochores: level 1 if CyclinB = 0 and Cdh1 = 0 and f4N_DNA = 1 and U_Kinetochores = 1 and A_Kinetochores = 0 or CyclinB = 1 and Cdk1 = 0 and Cdh1 = 0 and f4N_DNA = 1 and U_Kinetochores = 1 and A_Kinetochores = 0 or CyclinB = 1 and Cdk1 = 1 and Cdh1 = 0 and f4N_DNA = 1 and A_Kinetochores = 0; otherwise 0
   inputs: CyclinB (activates), Cdk1 (activates), Cdh1 (inhibits), f4N_DNA (activates), U_Kinetochores (activates), A_Kinetochores (inhibits)
- A_Kinetochores: level 1 if Src = 0 and pAPC = 0 and Cdh1 = 0 and f4N_DNA = 1 and A_Kinetochores = 1 or Src = 0 and pAPC = 1 and Cdc20 = 0 and Cdh1 = 0 and f4N_DNA = 1 and A_Kinetochores = 1 or Src = 1 and Plk1 = 0 and pAPC = 0 and Cdh1 = 0 and f4N_DNA = 1 and A_Kinetochores = 1 or Src = 1 and Plk1 = 0 and pAPC = 1 and Cdc20 = 0 and Cdh1 = 0 and f4N_DNA = 1 and A_Kinetochores = 1 or Src = 1 and Plk1 = 1 and CyclinB = 0 and pAPC = 0 and Cdh1 = 0 and f4N_DNA = 1 and A_Kinetochores = 1 or Src = 1 and Plk1 = 1 and CyclinB = 0 and pAPC = 1 and Cdc20 = 0 and Cdh1 = 0 and f4N_DNA = 1 and A_Kinetochores = 1 or Src = 1 and Plk1 = 1 and CyclinB = 1 and Cdk1 = 0 and pAPC = 0 and Cdh1 = 0 and f4N_DNA = 1 and A_Kinetochores = 1 or Src = 1 and Plk1 = 1 and CyclinB = 1 and Cdk1 = 0 and pAPC = 1 and Cdc20 = 0 and Cdh1 = 0 and f4N_DNA = 1 and A_Kinetochores = 1 or Src = 1 and Plk1 = 1 and CyclinB = 1 and Cdk1 = 1 and pAPC = 0 and Cdh1 = 0 and f4N_DNA = 1 and U_Kinetochores = 0 and A_Kinetochores = 1 or Src = 1 and Plk1 = 1 and CyclinB = 1 and Cdk1 = 1 and pAPC = 0 and Cdh1 = 0 and f4N_DNA = 1 and U_Kinetochores = 1 or Src = 1 and Plk1 = 1 and CyclinB = 1 and Cdk1 = 1 and pAPC = 1 and Cdc20 = 0 and Cdh1 = 0 and f4N_DNA = 1 and U_Kinetochores = 0 and A_Kinetochores = 1 or Src = 1 and Plk1 = 1 and CyclinB = 1 and Cdk1 = 1 and pAPC = 1 and Cdc20 = 0 and Cdh1 = 0 and f4N_DNA = 1 and U_Kinetochores = 1; otherwise 0
   inputs: Src (activates), Plk1 (activates), CyclinB (activates), Cdk1 (activates), pAPC (inhibits), Cdc20 (inhibits), Cdh1 (inhibits), f4N_DNA (activates), U_Kinetochores (activates), A_Kinetochores (activates)
- Plk1_H: level 1 if FoxO3 = 0 and FoxO1 = 0 and FoxM1 = 1 and Plk1 = 1 and Plk1_H = 1 or FoxO3 = 0 and FoxO1 = 1 and FoxM1 = 1 and Plk1 = 1 or FoxO3 = 1 and FoxM1 = 1 and Plk1 = 1; otherwise 0
   inputs: FoxO3 (activates), FoxO1 (activates), FoxM1 (activates), Plk1 (activates), Plk1_H (activates)
- Ect2: level 1 if Cdh1 = 1 and f4N_DNA = 1 and U_Kinetochores = 0 and A_Kinetochores = 0 and Plk1_H = 1; otherwise 0
   inputs: Cdh1 (activates), f4N_DNA (activates), U_Kinetochores (inhibits), A_Kinetochores (inhibits), Plk1_H (activates)
- Cytokinesis: level 1 if FAK = 1 and Src = 1 and Ect2 = 1; otherwise 0
   inputs: FAK (activates), Src (activates), Ect2 (activates)
- DR4_5: level 1 if Trail = 1; otherwise 0
   inputs: Trail (activates)
- Casp8: level 1 if DR4_5 = 0 and Casp3 = 1 or DR4_5 = 1; otherwise 0
   inputs: DR4_5 (activates), Casp3 (activates)
- Casp2: level 1 if CyclinB = 0 and Mad2 = 0 and Casp3 = 1 or CyclinB = 0 and Mad2 = 1 and U_Kinetochores = 0 and Casp3 = 1 or CyclinB = 0 and Mad2 = 1 and U_Kinetochores = 1 or CyclinB = 1 and Cdk1 = 0 and Mad2 = 0 and Casp3 = 1 or CyclinB = 1 and Cdk1 = 0 and Mad2 = 1 and U_Kinetochores = 0 and Casp3 = 1 or CyclinB = 1 and Cdk1 = 0 and Mad2 = 1 and U_Kinetochores = 1 or CyclinB = 1 and Cdk1 = 1 and Casp3 = 1; otherwise 0
   inputs: CyclinB (inhibits), Cdk1 (inhibits), Mad2 (activates), U_Kinetochores (activates), Casp3 (activates)
- MCL_1: level 1 if ERK = 0 and AKT_B = 0 and GSK3 = 0 and CyclinB = 0 and Casp2 = 0 and Casp3 = 0 or ERK = 0 and AKT_B = 0 and GSK3 = 0 and CyclinB = 1 and Cdk1 = 0 and Casp2 = 0 and Casp3 = 0 or ERK = 0 and AKT_B = 0 and GSK3 = 0 and CyclinB = 1 and Cdk1 = 1 and U_Kinetochores = 0 and Casp2 = 0 and Casp3 = 0 or ERK = 0 and AKT_B = 1 and GSK3 = 0 and CyclinB = 0 and Casp2 = 0 and Casp3 = 0 or ERK = 0 and AKT_B = 1 and GSK3 = 0 and CyclinB = 1 and Cdk1 = 0 and Casp2 = 0 and Casp3 = 0 or ERK = 0 and AKT_B = 1 and GSK3 = 0 and CyclinB = 1 and Cdk1 = 1 and U_Kinetochores = 0 and Casp2 = 0 and Casp3 = 0 or ERK = 0 and AKT_B = 1 and GSK3 = 1 and E2F1 = 0 and CyclinB = 0 and Casp2 = 0 and Casp3 = 0 or ERK = 0 and AKT_B = 1 and GSK3 = 1 and E2F1 = 0 and CyclinB = 1 and Cdk1 = 0 and Casp2 = 0 and Casp3 = 0 or ERK = 0 and AKT_B = 1 and GSK3 = 1 and E2F1 = 0 and CyclinB = 1 and Cdk1 = 1 and U_Kinetochores = 0 and Casp2 = 0 and Casp3 = 0 or ERK = 1 and AKT_B = 0 and GSK3 = 0 and CyclinB = 0 and Casp2 = 0 and Casp3 = 0 or ERK = 1 and AKT_B = 0 and GSK3 = 0 and CyclinB = 1 and Cdk1 = 0 and Casp2 = 0 and Casp3 = 0 or ERK = 1 and AKT_B = 0 and GSK3 = 0 and CyclinB = 1 and Cdk1 = 1 and U_Kinetochores = 0 and Casp2 = 0 and Casp3 = 0 or ERK = 1 and AKT_B = 1 and CyclinB = 0 and Casp2 = 0 and Casp3 = 0 or ERK = 1 and AKT_B = 1 and CyclinB = 1 and Cdk1 = 0 and Casp2 = 0 and Casp3 = 0 or ERK = 1 and AKT_B = 1 and CyclinB = 1 and Cdk1 = 1 and U_Kinetochores = 0 and Casp2 = 0 and Casp3 = 0; otherwise 0
   inputs: ERK (activates), AKT_B (activates), GSK3 (inhibits), E2F1 (inhibits), CyclinB (inhibits), Cdk1 (inhibits), U_Kinetochores (inhibits), Casp2 (inhibits), Casp3 (inhibits)
- BCLXL: level 1 if Plk1 = 0 and CyclinB = 0 and U_Kinetochores = 0 and BCL2 = 1 and BAD = 0 and Casp3 = 0 or Plk1 = 0 and CyclinB = 0 and U_Kinetochores = 1 and MCL_1 = 1 and BCL2 = 1 and BAD = 0 and Casp3 = 0 or Plk1 = 0 and CyclinB = 1 and Cdk1 = 0 and U_Kinetochores = 0 and BCL2 = 1 and BAD = 0 and Casp3 = 0 or Plk1 = 0 and CyclinB = 1 and Cdk1 = 0 and U_Kinetochores = 1 and MCL_1 = 1 and BCL2 = 1 and BAD = 0 and Casp3 = 0 or Plk1 = 0 and CyclinB = 1 and Cdk1 = 1 and U_Kinetochores = 0 and BCL2 = 1 and BAD = 0 and Casp3 = 0 or Plk1 = 1 and CyclinB = 0 and BCL2 = 1 and BAD = 0 and Casp3 = 0 or Plk1 = 1 and CyclinB = 1 and Cdk1 = 0 and BCL2 = 1 and BAD = 0 and Casp3 = 0 or Plk1 = 1 and CyclinB = 1 and Cdk1 = 1 and U_Kinetochores = 0 and BCL2 = 1 and BAD = 0 and Casp3 = 0 or Plk1 = 1 and CyclinB = 1 and Cdk1 = 1 and U_Kinetochores = 1 and MCL_1 = 1 and BCL2 = 1 and BAD = 0 and Casp3 = 0; otherwise 0
   inputs: Plk1 (activates), CyclinB (inhibits), Cdk1 (inhibits), U_Kinetochores (inhibits), MCL_1 (activates), BCL2 (activates), BAD (inhibits), Casp3 (inhibits)
- BCL2: level 1 if Plk1 = 0 and U_Kinetochores = 0 and BAD = 0 and BIK = 0 and BIM = 0 and Casp3 = 0 or Plk1 = 0 and U_Kinetochores = 1 and MCL_1 = 1 and BCLXL = 1 and BAD = 0 and BIK = 0 and BIM = 0 and Casp3 = 0 or Plk1 = 1 and CyclinB = 0 and BAD = 0 and BIK = 0 and BIM = 0 and Casp3 = 0 or Plk1 = 1 and CyclinB = 1 and Cdk1 = 0 and BAD = 0 and BIK = 0 and BIM = 0 and Casp3 = 0 or Plk1 = 1 and CyclinB = 1 and Cdk1 = 1 and U_Kinetochores = 0 and BAD = 0 and BIK = 0 and BIM = 0 and Casp3 = 0 or Plk1 = 1 and CyclinB = 1 and Cdk1 = 1 and U_Kinetochores = 1 and MCL_1 = 0 and BCLXL = 1 and BAD = 0 and BIK = 0 and BIM = 0 and Casp3 = 0 or Plk1 = 1 and CyclinB = 1 and Cdk1 = 1 and U_Kinetochores = 1 and MCL_1 = 1 and BAD = 0 and BIK = 0 and BIM = 0 and Casp3 = 0; otherwise 0
   inputs: Plk1 (activates), CyclinB (inhibits), Cdk1 (inhibits), U_Kinetochores (inhibits), MCL_1 (activates), BCLXL (activates), BAD (inhibits), BIK (inhibits), BIM (inhibits), Casp3 (inhibits)
- BAD: level 1 if ERK = 0 and AKT_B = 0 and AKT_H = 0 and S6K = 0 or ERK = 0 and AKT_B = 0 and AKT_H = 0 and S6K = 1 and Casp8 = 0 and Casp3 = 1 or ERK = 0 and AKT_B = 0 and AKT_H = 0 and S6K = 1 and Casp8 = 1 or ERK = 0 and AKT_B = 0 and AKT_H = 1 and Casp8 = 0 and Casp3 = 1 or ERK = 0 and AKT_B = 0 and AKT_H = 1 and Casp8 = 1 or ERK = 0 and AKT_B = 1 and AKT_H = 0 and Casp8 = 0 and Casp3 = 1 or ERK = 0 and AKT_B = 1 and AKT_H = 0 and Casp8 = 1 or ERK = 0 and AKT_B = 1 and AKT_H = 1 and Casp3 = 1 or ERK = 1 and AKT_B = 0 and AKT_H = 0 and Casp8 = 0 and Casp3 = 1 or ERK = 1 and AKT_B = 0 and AKT_H = 0 and Casp8 = 1 or ERK = 1 and AKT_B = 0 and AKT_H = 1 and Casp3 = 1 or ERK = 1 and AKT_B = 1 and AKT_H = 0 and S6K = 0 and Casp8 = 0 and Casp3 = 1 or ERK = 1 and AKT_B = 1 and AKT_H = 0 and S6K = 0 and Casp8 = 1 or ERK = 1 and AKT_B = 1 and AKT_H = 0 and S6K = 1 and Casp3 = 1 or ERK = 1 and AKT_B = 1 and AKT_H = 1 and Casp3 = 1; otherwise 0
   inputs: ERK (inhibits), AKT_B (inhibits), AKT_H (inhibits), S6K (inhibits), Casp8 (activates), Casp3 (activates)
- BIK: level 1 if MCL_1 = 0 and BCLXL = 0 and BCL2 = 0; otherwise 0
   inputs: MCL_1 (inhibits), BCLXL (inhibits), BCL2 (inhibits)
- BIM: level 1 if ERK = 0 and FoxO3 = 1 and GSK3 = 1 and MCL_1 = 0 and BCLXL = 0 and BCL2 = 0; otherwise 0
   inputs: ERK (inhibits), FoxO3 (activates), GSK3 (activates), MCL_1 (inhibits), BCLXL (inhibits), BCL2 (inhibits)
- BID: level 1 if Casp8 = 0 and Casp2 = 1 and MCL_1 = 0 and BCLXL = 0 and BCL2 = 0 or Casp8 = 1; otherwise 0
   inputs: Casp8 (activates), Casp2 (activates), MCL_1 (inhibits), BCLXL (inhibits), BCL2 (inhibits)
- BAK: level 1 if MCL_1 = 0 and BCLXL = 0 and BIK = 0 and BIM = 0 and BID = 1 or MCL_1 = 0 and BCLXL = 0 and BIK = 0 and BIM = 1 or MCL_1 = 0 and BCLXL = 0 and BIK = 1 or MCL_1 = 0 and BCLXL = 1 and BID = 1 or MCL_1 = 1 and BCLXL = 0 and BID = 1 or MCL_1 = 1 and BCLXL = 1 and BCL2 = 0 and BID = 1 or MCL_1 = 1 and BCLXL = 1 and BCL2 = 1 and BIK = 0 and BIM = 1 and BID = 1 or MCL_1 = 1 and BCLXL = 1 and BCL2 = 1 and BIK = 1 and BID = 1; otherwise 0
   inputs: MCL_1 (inhibits), BCLXL (inhibits), BCL2 (inhibits), BIK (activates), BIM (activates), BID (activates)
- BAX: level 1 if MCL_1 = 0 and BCLXL = 0 and BCL2 = 0 and BIK = 0 and BIM = 0 and BID = 1 or MCL_1 = 0 and BCLXL = 0 and BCL2 = 0 and BIK = 0 and BIM = 1 or MCL_1 = 0 and BCLXL = 0 and BCL2 = 0 and BIK = 1 or MCL_1 = 0 and BCLXL = 0 and BCL2 = 1 and BIM = 1 or MCL_1 = 0 and BCLXL = 1 and BIM = 1 or MCL_1 = 1 and BCLXL = 0 and BCL2 = 0 and BIK = 0 and BIM = 0 and BID = 1 or MCL_1 = 1 and BCLXL = 0 and BCL2 = 0 and BIK = 0 and BIM = 1 or MCL_1 = 1 and BCLXL = 0 and BCL2 = 0 and BIK = 1 or MCL_1 = 1 and BCLXL = 0 and BCL2 = 1 and BIM = 1 or MCL_1 = 1 and BCLXL = 1 and BCL2 = 0 and BIM = 1 or MCL_1 = 1 and BCLXL = 1 and BCL2 = 1 and BIK = 0 and BIM = 1 and BID = 1 or MCL_1 = 1 and BCLXL = 1 and BCL2 = 1 and BIK = 1 and BIM = 1; otherwise 0
   inputs: MCL_1 (inhibits), BCLXL (inhibits), BCL2 (inhibits), BIK (activates), BIM (activates), BID (activates)
- Cyto_C: level 1 if BAK = 0 and BAX = 1 or BAK = 1; otherwise 0
   inputs: BAK (activates), BAX (activates)
- SMAC: level 1 if BAK = 0 and BAX = 1 or BAK = 1; otherwise 0
   inputs: BAK (activates), BAX (activates)
- IAPs: level 1 if AKT_H = 0 and SMAC = 0 or AKT_H = 1; otherwise 0
   inputs: AKT_H (activates), SMAC (inhibits)
- Casp9: level 1 if Cyto_C = 0 and Casp3 = 1 or Cyto_C = 1 and IAPs = 0 or Cyto_C = 1 and IAPs = 1 and Casp3 = 1; otherwise 0
   inputs: Cyto_C (activates), IAPs (inhibits), Casp3 (activates)
- Casp3: level 1 if Casp8 = 0 and IAPs = 0 and Casp9 = 0 and Casp3 = 1 or Casp8 = 0 and IAPs = 0 and Casp9 = 1 or Casp8 = 0 and IAPs = 1 and Casp9 = 1 and Casp3 = 1 or Casp8 = 1 and IAPs = 0 or Casp8 = 1 and IAPs = 1 and Casp9 = 0 and Casp3 = 1 or Casp8 = 1 and IAPs = 1 and Casp9 = 1; otherwise 0
   inputs: Casp8 (activates), IAPs (inhibits), Casp9 (activates), Casp3 (activates)
- CAD: level 1 if Casp9 = 1 and Casp3 = 1; otherwise 0
   inputs: Casp9 (activates), Casp3 (activates)

This is Regan2022 - Mechanosensitive EMT model (SBML model, repository sybila/biodivine-boolean-models).

Publication: PMID 36968076

This file contains a 136-node modular Boolean network model of EMT triggered by biomechanical and growth signaling crosstalk, linked to a published network of epithelial contact inhibition, proliferation, and apoptosis (MODEL2006170001). This model reproduces the ability of the core EMT transcriptional network to maintain distinct epithelial, hybrid E/M and mesenchymal states, as well as EMT driven by mitogens such as EGF on stiff ECM. We also reproduce the observed lack of stepwise MET, in that our model's dynamics does not pass through the hybrid E/M state during MET. We show that in the absence of strong autocrine signals such as TGFβ (not included in this version), cells cannot maintain their mesenchymal state in the absence of mitogens, on softer matrices, or at high cell density. (part 2 of 2)